Pathway: AMP biosynthesis via de novo pathway
Organism: Polaromonas naphthalenivorans (strain CJ2)

Class: Purine metabolism

Sub-pathway: AMP from IMP
Step 1 of 2: Adenylosuccinate synthetase, gene purA (Pnap_1883), UniProt A1VNG5, EC 6.3.4.4
  IMP + L-aspartate + GTP = N(6)-(1,2-dicarboxyethyl)-AMP + GDP + phosphate + 2 H(+) [RHEA:15753]
  Cofactors: Mg(2+)
  Location: Cytoplasm
  Function: Plays an important role in the de novo pathway of purine nucleotide biosynthesis. Catalyzes the first committed step in the biosynthesis of AMP from IMP.
  Evidence for the pathway: by sequence model
